# cellobiose glucohydrolase
KEGG reaction R00306

[Equation]
Cellobiose + H2O <=> 2 D-Glucose

[Compounds]
- H2O (C00001, H2O)
- D-Glucose (C00031, C6H12O6)
- Cellobiose (C00185, C12H22O11)

[Substrate-product pairs]
- D-Glucose / Cellobiose (RC00049)

[Pathways]
- Starch and sucrose metabolism (map00500)
- Metabolic pathways (map01100)

[Enzymes]
- beta-glucosidase (EC 3.2.1.21)
- glucan 1,4-beta-glucosidase (EC 3.2.1.74)

[Orthologs]
- beta-glucosidase (K01188): Arabidopsis BGLU11, BGLU40, BGLU1, BGLU4, BGLU5, BGLU6, BGLU21, BGLU22, ATA27, BGLU14, BGLU33, BGLU15, BGLU28, BGLU29, BGLU17, PEN2, BGLU25, PYK10, BGLU19, AT3G47050, BGLU27, BGLU16, DIN2, BGLU7, BGLU8, BGLU3, BGLU9, BGLU10, BGLU2, BGLU31, BGLU32, BGLU24, BGLU42, BGLU12, BGLU13, BGLU41
- beta-glucosidase (bglX, K05349): Arabidopsis AT3G47000, AT3G47010, AT3G47040, AT5G04885, AT5G20940, AT5G20950; E. coli bglX
- beta-glucosidase (bglB, K05350): human GBA3; Arabidopsis BGLU45, BGLU46, BGLU43, BGLU44, BGLU47

[Comment]
- retaining anomeric configuration (see R00026)
- Same as: R06104
